Candidate Homo sapiens genes, from OCR of the figure and alias matching: EIF2AK3, EIF2A, DBH, ATF4, DDIT3, PPP1R15A, BCL2L11, BCL2, PPL

Caption: Small-molecule inhibitors of the protein kinase RNA-like endoplasmic reticulum kinase (PERK)-dependent UPR signaling pathway and their targets of action. Numerous studies have suggested that the pathogenesis of neurodegenerative diseases, including Alzheimer’s disease (AD), is correlated with the accumulation of misfolded and unfolded proteins, which may directly or indirectly trigger endoplasmic reticulum (ER) stress conditions and activation of the PERK-dependent unfolded protein response (UPR) signaling pathways. The upregulation of specific mechanisms related to the PERK branch of UPR signaling and AD pathogenesis is indicated by arrow, downregulation by inhibiting line, whereas GADD34-mediated dephosphorylation of eIF2α in a negative feedback loop by dotted arrow. Under mild-to-moderate ER stress conditions, UPR has a pro-adaptive role, whereas severe or long-termed ER stress conditions directly evoke shift of the UPR toward its pro-apoptotic branch, leading to neurodegeneration. The newest data have reported that pharmacological modulation of the PERK-dependent branch of the UPR signaling pathway via small-molecule inhibitors may constitute a novel treatment strategy against neurodegeneration.
Paper: The PERK-Dependent Molecular Mechanisms as a Novel Therapeutic Target for Neurodegenerative Diseases. Wioletta Rozpędek-Kamińska, et al. Int J Mol Sci. 2020 Mar;21(6):2108. PMC7139310, F2
Pathway figure: Small-molecule inhibitors of the protein kinase RNA-like endoplasmic reticulum kinase (PERK)-dependent UPR signaling pathway and their targets of action
